YNCE0027C (SGD:S000006552)
GO-CAM causal activity model. Organism: Saccharomyces cerevisiae S288C.

Annotated activities:
- YNCE0027C acts in translational elongation [curator inference: PMID 9023104]
- YNCE0027C has triplet codon-amino acid adaptor activity [match to sequence model: PMID 9023104]
Other statements:
- YNCE0027C (located in cytosol) [curator inference: PMID 9023104]